Organism: Homo sapiens

Regulation collected from pathway and interaction resources:
- HIPK3 (Homeodomain-interacting protein kinase 3) acts on [this gene product] [HPRD, PhosphoPoint, SPIKE; PMID 15231748]
- NOTCH1 (Neurogenic locus notch homolog protein 1) induces transcription of [this gene product] [GOA, SIGNOR; PMID 11044625, 20951801]
- AR (Androgen receptor) regulates transcription of [this gene product] [HTRIdb; PMID 20610535]
- Transcription factors without a cited paper, each regulates transcription of [this gene product]: RBPJ [JASPAR, KEGG, DoRothEA confidence C]
- Binding partners, no direction known: ATF7IP [HPRD, SPIKE; PMID 15231748]; LAPTM5 [HPRD, SPIKE; PMID 15231748]; MDFI [HuRI, IntAct; PMID 21516116, 25416956, 32296183]; PPP1CA [HPRD, SPIKE; PMID 15231748, 16189514]; RBPMS [HPRD, IntAct, SPIKE; PMID 16189514, 25416956, 16713569]; SKIL [HPRD, SPIKE; PMID 15231748]; SMAD3 [HPRD, SPIKE; PMID 15231748, 16189514]; SMAD7 [HPRD, SPIKE; PMID 15231748]; SMAD9 [HPRD, SPIKE; PMID 15231748, 16189514]

Intercellular roles and location: intracellular

Target: HEYL
Identifier: Q9NQ87
Protein name: Hairy/enhancer-of-split related with YRPW motif-like protein